OR7E24 (olfactory receptor, family 7, subfamily E, member 24)
Signalling relations curated in SPIKE. Organism: Homo sapiens.

Member of: Olfactory receptors-F7 (family)